One subsystem of Larocque2014 - Clostridium metabolic network reconstruction (BioModels MODEL1407050000), a genome-scale metabolic model of Clostridioides difficile 630: 14 reactions.

reaction | equation | compartment | EC | gene rule | PMID
glycerol kinase | ATP + glycerol => ADP + sn-glycerol-3-phosphate | cytosol | 2.7.1.30 | - | -
glycerol dehydrogenase (NAD+) | glycerol + NAD+ <=> D-glyceraldehyde + NADH + H+ | cytosol | 1.1.1.2, 1.1.1.21, 1.1.1.72 | - | -
aldehyde dehydrogenase (NAD+) | H2O + NAD+ + D-glyceraldehyde <=> NADH + H+ + D-glycerate | cytosol | 1.2.1.3 | - | -
glycerol dehydrogenase (NADP+) | glycerol + NADP+ <=> D-glyceraldehyde + H+ + NADPH | cytosol | 1.1.1.2, 1.1.1.21, 1.1.1.72 | - | -
glycerol hydro-lyase | glycerol => H2O + 3-hydroxypropanal | cytosol | 4.2.1.30 | - | -
3-hydroxypropanal reductase | NADH + H+ + 3-hydroxypropanal <=> NAD+ + 1,3-propanediol | cytosol | 1.1.1.202 | - | -
palmitate biosynthesis | acetyl-CoA + 7 NADH + 14 H+ + 7 NADPH + 7 malonyl[acp] <=> CoA + 6 H2O + 7 CO2 + 7 NAD+ + 7 NADP+ + 7 holo[acp] + palmitate | cytosol | 3.1.2.14, 1.3.1.9, 4.2.1.61, 1.1.1.100, 2.3.1.41, 4.2.1.59, 4.2.1.58 | - | -
Acyl-CoA thioesterase | CoA + ATP + palmitate => H2O + 2 phosphate + long-chain acyl-CoA + AMP | cytosol | 3.1.2.20 | - | -
acyl-CoA:1-acyl-sn-glycerol-3-phosphate 2-O-acyltransferase | long-chain acyl-CoA + 1-acyl-sn-glycerol-3-phosphate => CoA + phosphatidate | cytosol | 2.3.1.51 | - | -
diacylglycerol kinase | ADP + phosphatidate => ATP + 1,2-Diacyl-sn-glycerol | cytosol | 2.7.1.107 | - | -
1,2-diacylglycerol 3-glucosyltransferase | UDP-D-glucose + 1,2-Diacyl-sn-glycerol <=> UDP + 3-D-glucosyl-1,2-diacylglycerol | cytosol | 2.4.1.157 | - | -
hexosyltransferase | 3-D-glucosyl-1,2-diacylglycerol + UDP-D-glucose <=> UDP + diglucosyl-diacylglycerol | cytosol | 2.4.1.208 | - | -
phosphatidylglycerol-membrane-oligosaccharide | diglucosyl-diacylglycerol + L-1-phosphatidyl-glycerol <=> 1,2-Diacyl-sn-glycerol + glycerophosphoglycoglycerolipid | cytosol | 2.7.8.20 | - | -
UDP-N-acetylmuramoyl-L-alanyl-D-glutamyl-meso-2,6-diaminoheptanedioate:D-alanyl-D-alanine ligase | ATP + D-alanyl-D-alanine + UDP-N-acetylmuramoyl-L-alanyl-D-glutamyl-meso-2,6-diaminopimelate => phosphate + ADP + UDP-N-acetylmuramoyl-L-alanyl-D-glutamyl-meso-2,6-diaminopimelyl-D-alanyl-D-alanine | cytosol | 6.3.2.10 | - | -

Subsystem: Glycerolipid metabolism